Candidate Homo sapiens genes, from OCR of the figure and alias matching: MLKL, FAS, TRAF2, FADD, RIPK1, APC, CASP8, RIPK3, CTNNB1, RHO, RAC1, TF

Caption: Interplay of CK1 in multiple cellular pathways. This figure illustrates how CK1 plays a dual role in two core pathways that determine cell fate. In necroptosis (left panel), when the necrosome complex is formed, CK1 directly phosphorylates (P) and activates RIPK3. The activated RIPK3 then phosphorylates its downstream protein, MLKL, and the phosphorylated MLKL creates pores in the cell membrane (25, 107, 108). In middle panel (canonical WNT pathway), when WNT ligand is absent, CK1 phosphorylates β-catenin, promoting its degradation. In this process, CK1 acts as a negative regulator. When the WNT ligand is present, CK1 phosphorylates Dishevelled (Dvl), which interacts with the β-catenin destruction complex. This stabilizes β-catenin, allowing it to move to the nucleus and induce cell proliferation (109). Right panel, In the non-canonical WNT pathway, CK1 functions as a positive regulator, independent β-catenin. CK1 phosphorylates DVL, which activates downstream signals that regulate cell movement and shape. This can manifest as either cell contraction or cell expansion and can also transcription factors like NF-κB to regulate inflammatory responses (110)
Paper: Multifaceted roles of casein kinase 1 in health and disease: beyond cancer. Semi Kim, et al. BMB Rep. 2026 Jun 30;59(6). PMC13311417, F2
Pathway figure: Interplay of CK1 in multiple cellular pathways
